Rose bengal sodium I 131 (USP)
KEGG drug D05763
Also called: Robengatope I-131 (TN)

[Properties]
Formula: C20H2Cl4I4O5. 2Na
Exact mass: 1031.4697
Mol weight: 1017.63

[Efficacy]
Diagnostic aid (hepatic function determination), Radioactive agent

[Classification]
Anatomical Therapeutic Chemical (ATC) classification > S SENSORY ORGANS > S01 OPHTHALMOLOGICALS > S01J DIAGNOSTIC AGENTS > S01JA Colouring agents > S01JA02 Rose bengal sodium

[Comment]
ATC code: S01JA02
Chemical structure group: DG01147

[Cross-references]
CAS: 50291-21-9
PubChem: 47207424
LigandBox: D05763
